Dhx15: innate immunity interactions
Curated in InnateDB. Organism: Mus musculus.

Eed interacts with Dhx15 (physical association). coimmunoprecipitation, stem cell, embryo, PMID 24457600; affinity chromatography technology, PMID 24457600
Nlrp6 interacts with Dhx15 (physical association). anti bait coimmunoprecipitation, intestinal epithelial cell, intestine, PMID 26494172